The Nanopore-based Biosensor (NP-BS) Family (TC 1.D.183)

Transporter Classification Database family. Class 1: Channels/Pores; subclass 1.D: Non-Ribosomally Synthesized Channels.

The Nanopore-based Biosensor (NP-BS) Family Bio-inspired polymeric nanopore-based biosensors can have controllable channel sizes and shapes, multi-functional surface chemistry, unique ionic transport properties, and good robustness for applications. Developments in solid-state artificial nanochannel-based biosensors have concentrated on the resistive-pulse sensing-based sensors. The steady-state sensing-based nanochannel biosensors have advantages over their counterparts in term of high sensitivity, fast response, target analytes with no size limit, and an extensive suitable range. Wang et al. 2021 summarize recent advances in bio-inspired polymeric nanochannels as sensing platforms for detection of important analytes in living organisms, to meet the high demand for high-performance biosensors for analysis of target analytes, and the potential for development of smart sensing devices.